Regulon: alpA regulon
Species: Escherichia coli str. K-12 substr. MG1655
Database: Abasy Atlas
Regulator gene: b2624, DNA-binding transcriptional activator AlpA

Repressed targets (2):
- phoB (b0399), PhoB transcriptional dual regulator: strong evidence
- phoR (b0400), PhoR: strong evidence
